EC 2.1.1.120: 12-hydroxydihydrochelirubine 12-O-methyltransferase (BRENDA)
Reaction: S-adenosyl-L-methionine + 12-hydroxydihydrochelirubine = S-adenosyl-L-homocysteine + Dihydromacarpine
Class: Transferases > Transferring one-carbon groups > Methyltransferases
Synonyms: Methyltransferase, 12-hydroxydihydrochelirubine-12-O, 12-Hydroxydihydrochelirubine 12-O-methyltransferase, SAM:12-hydroxydihydrochelirubine-12-O-methyltransferase
KEGG pathways: Biosynthesis of secondary metabolites; Isoquinoline alkaloid biosynthesis
MetaCyc pathways: sanguinarine and macarpine biosynthesis

Kammerer, L.; De-Eknamkul, W.; Zenk, M.H. Enzymic 12-hydroxylation and 12-O-methylation of dihydrochelirubine in dihydromacarpine formation by Thalictrum bulgaricum (1994), Phytochemistry, 36, 1409-1416.
Organisms: Thalictrum bulgaricum
Natural substrates and products: S-adenosyl-L-methionine + 12-hydroxydihydrochelirubine -> ? (involved in biosynthesis of macarpine, the most highly oxidized benzophenanthridine alkaloid, not significantly affected by elicitation)
Substrates and products: S-adenosyl-L-methionine + 12-hydroxydihydrochelirubine -> S-adenosyl-L-homocysteine + dihydromacarpine
Source tissue: cell culture
pH optimum: 7.5
Temperature optimum: 30 °C